MNXR112202: S-thiohydroximoyl-L-cysteine thiohydroximate-lyase (deaminating; pyruvate-forming)

Reaction: pyruvate + NH4(+) + thiohydroximic acid = S-Alkyl-thiohydroximate + H2O
Not balanced or not checked.
Compounds:
- pyruvate (MNXM23; chebi:15361), C3H3O3, charge -1, SMILES CC(=O)C(=O)[O-]
- NH4(+) (MNXM729302; chebi:28938), H4N, charge 1, SMILES [H][N+]([H])([H])[H]
- thiohydroximic acid (MNXM7803; chebi:80992), CH2NOS*, charge 0, SMILES [*]C(S)=NO
- S-Alkyl-thiohydroximate (MNXM7753; chebi:80993), C4H7N2O3S*, charge 0, SMILES [*]/C(=N/O)SC[C@H](N)C(=O)O
- H2O (WATER; mnx:WATER), H2O, charge 0, SMILES [H]O[H]
EC numbers: 4.4.1.-

The same reaction in each source database:
- KEGG R08686 (S-thiohydroximoyl-L-cysteine thiohydroximate-lyase (deaminating; pyruvate-forming)): S-Alkyl-thiohydroximate + H2O <=> Thiohydroximic acid + Pyruvate + Ammonia
- ModelSEED rxn13991 (S-thiohydroximoyl-L-cysteine thiohydroximate-lyase (deaminating; pyruvate-forming); R08686; S-thiohydroximoyl-L-cysteine thiohydroximate-lyase (deaminating; pyruvate-forming)): H2O + S-Alkyl-thiohydroximate = NH3 + Pyruvate + H+ + Thiohydroximate
